C1c-C5a:*-*:C1b+O1a+R-C1b+O5a+R
KEGG reaction class RC00103 (atom-type changes at the reaction centre, the different atoms and the matched atoms)

[Substrate-product pairs]
  3-Oxoacyl-CoA / (3S)-3-Hydroxyacyl-CoA
  3-Oxoacyl-CoA / (3R)-3-Hydroxyacyl-CoA
  3-Oxoacyl-[acyl-carrier protein] / (3R)-3-Hydroxyacyl-[acyl-carrier protein]
  L-Glycol / 2-Hydroxycarbonyl compound

[Reactions]
  (3S)-3-Hydroxyacyl-CoA + NAD+ <=> 3-Oxoacyl-CoA + NADH + H+ (R01778)
  (3R)-3-Hydroxyacyl-CoA + NADP+ <=> 3-Oxoacyl-CoA + NADPH + H+ (R01779)
  (3R)-3-Hydroxyacyl-[acyl-carrier protein] + NAD+ <=> 3-Oxoacyl-[acyl-carrier protein] + NADH + H+ (R02766)
  (3R)-3-Hydroxyacyl-[acyl-carrier protein] + NADP+ <=> 3-Oxoacyl-[acyl-carrier protein] + NADPH + H+ (R02767)
  L-Glycol + NAD+ <=> 2-Hydroxycarbonyl compound + NADH + H+ (R03584)
  L-Glycol + NADP+ <=> 2-Hydroxycarbonyl compound + NADPH + H+ (R03585)

[Pathways]
  Fatty acid biosynthesis (rn00061)
  Fatty acid elongation (rn00062)
  Metabolic pathways (rn01100)

[Orthologs]
  3-hydroxyacyl-CoA dehydrogenase [EC:1.1.1.35] (K00022)
  acetoacetyl-CoA reductase [EC:1.1.1.36] (K00023)
  3-oxoacyl-[acyl-carrier protein] reductase [EC:1.1.1.100] (K00059)
  enoyl-CoA hydratase / long-chain 3-hydroxyacyl-CoA dehydrogenase [EC:4.2.1.17 1.1.1.211] (K07515)
  carbonyl reductase 4 / 3-oxoacyl-[acyl-carrier protein] reductase beta subunit [EC:1.1.1.-] (K11539)
